# Tenascin-X complex
Organism: Bos taurus
Complex Portal accession: CPX-1035
Also called: Tenascin X complex; TNX complex; TN-X complex; Flexilin complex
Assembly: Homotrimer

A matricellular glycoprotein complex of the extracellular matrix (ECM) constitutively expressed in collagen-rich connective tissues and peripheral nerves. Present in particularly highly levels in developing heart, skeletal muscles, tendons, ligaments and limbs. Plays an important role in ECM architecture, tissue integrity and in the biomechanical properties of connective tissues. Binds to and bridges collagen fibrils and regulates collagen deposition. Binds heparin but, unlike other members of the Tenascin family, does not bind fibronectin. May also interact with heparin-sulfate proteoglycan receptors. Involved in the regulation of many cellular processes such as cell adhesion, cell migration, cell fate determination or cell differentiation, epithelial cell plasticity (e.g. epithelial to mesenchymal transition or vice versa), cell proliferation and the vascular endothelial growth factor (VEGF) signaling pathway. Regulates transforming growth factor beta activation via cell adhesion by binding of the FBG-like domain (Fibrinogen-like globular domain, IPR002181) of Tenascin-X to alpha11beta1 integrin (CPX-3125). May act as a tumour suppressor. An alternative promoter and transcription start site is activated by hypoxia in the adrenal gland resulting in a transcript encoding a truncated short TNXB protein with cytoplasmic localization.

Properties: Subunits are disulphide-linked to each other within their N-terminal domains. However, Tenascin-X lacks the amino-terminal cysteine found in Tenascin-C (CPX-471) and Tenascin-W (CPX-1013) that allow two trimers to assemble into a hexameric structure. The number of FNIII repeats encoded by TNXB genes varies among mammalian species and between murine splice variants.

Gene Ontology: positive regulation of epithelial to mesenchymal transition (GO:0010718); positive regulation of transforming growth factor beta receptor signaling pathway (GO:0030511); positive regulation of vascular endothelial growth factor signaling pathway (GO:1900748); positive regulation of cell proliferation (GO:0008284); collagen binding involved in cell-matrix adhesion (GO:0098639); regulation of cell adhesion (GO:0030155); regulation of cell migration (GO:0030334); tenascin complex (GO:0090733); heparin binding (GO:0008201); integrin binding involved in cell-matrix adhesion (GO:0098640); positive regulation of collagen fibril organization (GO:1904028); regulation of cell differentiation (GO:0045595); positive regulation of cell fate determination (GO:1905935); extracellular matrix structural constituent (GO:0005201); extracellular matrix (GO:0031012)

Components:
TN-X (UniProt O18977), 3 copies

Evidence: biological system reconstruction evidence based on inference from background scientific knowledge used in manual assertion (ECO:0005547)
References: PMID 10469149, PMID 24821840, PMID 25793578, PMID 11278641, PMID 17078949, PMID 25793574